Organism: Jannaschia sp. (strain CCS1)

Sub-pathway: L-valine from pyruvate
Step 2 of 4: Ketol-acid reductoisomerase (NADP(+)), gene ilvC (Jann_1238), UniProt Q28T07, EC 1.1.1.86
  (2R)-2,3-dihydroxy-3-methylbutanoate + NADP(+) = (2S)-2-acetolactate + NADPH + H(+) [RHEA:22068]
  (2R,3R)-2,3-dihydroxy-3-methylpentanoate + NADP(+) = (S)-2-ethyl-2-hydroxy-3-oxobutanoate + NADPH + H(+) [RHEA:13493]
  Cofactors: Mg(2+)
  Evidence for the pathway: by sequence model

Pathway: L-valine biosynthesis (amino-acid biosynthesis) in Jannaschia sp. (strain CCS1).
